ATG2B: innate immunity interactions
Curated in InnateDB. Organism: Homo sapiens.

- ATG2B interacts with Stat3 (physical association). pull down, epithelial cell, embryonic kidney cell line, PMID 24013128